Pathway: coenzyme A biosynthesis
Organism: Acinetobacter baylyi (strain ATCC 33305 / BD413 / ADP1)

Class: Cofactor biosynthesis

Sub-pathway: CoA from (R)-pantothenate
Step 1 of 5: Type III pantothenate kinase, gene coaX (ACIAD0840), UniProt Q6FDW7, EC 2.7.1.33
  (R)-pantothenate + ATP = (R)-4'-phosphopantothenate + ADP + H(+) [RHEA:16373]
  Cofactors: NH4(+), K(+)
  Location: Cytoplasm
  Evidence for the pathway: by sequence model
Step 4 of 5: Phosphopantetheine adenylyltransferase, gene coaD (ACIAD2893), UniProt Q6F8K0, EC 2.7.7.3
  (R)-4'-phosphopantetheine + ATP + H(+) = 3'-dephospho-CoA + diphosphate [RHEA:19801]
  Cofactors: Mg(2+)
  Location: Cytoplasm
  Evidence for the pathway: by sequence model
Step 5 of 5: Dephospho-CoA kinase, gene coaE (ACIAD0359), UniProt Q6FF48, EC 2.7.1.24
  3'-dephospho-CoA + ATP = ADP + CoA + H(+) [RHEA:18245]
  Location: Cytoplasm
  Evidence for the pathway: by sequence model
